An enzyme

Reaction
  2 ATP + 2 3-(4-hydroxyphenyl)pyruvate = 2 AMP + 2 diphosphate + atromentin (overall reaction)
  (1a) ATP + 3-(4-hydroxyphenyl)pyruvate + [this enzyme] = AMP + diphosphate + 3-(4-hydroxyphenyl)pyruvoyl-[this enzyme]
  (1b) ATP + 3-(4-hydroxyphenyl)pyruvate + 3-(4-hydroxyphenyl)pyruvoyl-[this enzyme] = AMP + diphosphate + atromentin + [this enzyme]

Reactions in KEGG
  2 ATP + 2 3-(4-Hydroxyphenyl)pyruvate <=> 2 AMP + 2 Diphosphate + Atromentin (R13505)
  ATP + 3-(4-Hydroxyphenyl)pyruvate + Peptidyl-carrier protein <=> AMP + Diphosphate + 3-(4-Hydroxyphenyl)pyruvoyl-[pcp] (R13506)
  ATP + 3-(4-Hydroxyphenyl)pyruvate + 3-(4-Hydroxyphenyl)pyruvoyl-[pcp] <=> AMP + Diphosphate + Atromentin + Peptidyl-carrier protein (R13507)

Substrates
  ATP; 3-(4-hydroxyphenyl)pyruvate; [this enzyme]; 3-(4-hydroxyphenyl)pyruvoyl-[this enzyme]

Products
  AMP; diphosphate; atromentin; 3-(4-hydroxyphenyl)pyruvoyl-[this enzyme]; [this enzyme]

Pathways
  Tyrosine metabolism (map00350)

This enzyme is atromentin synthase.
EC 6.4.1.10
Class: Ligases > Forming carbon-carbon bonds > Ligases that form carbon-carbon bonds (only sub-subclass identified to date)
Systematic name: 3-(4-hydroxyphenyl)pyruvate:3-(4-hydroxyphenyl)pyruvate ligase (atromentin-forming)
Also called: atromentin synthetase; invA1 (gene name); invA2 (gene name); invA5 (gene name); greA (gene name); atrA (gene name)

Comment
  Requires Mg2+.The enzyme, found in some fungi such as members of the Boletales and Eurotiales order, is a non-ribosomal peptide synthase-like enzyme comprising three domains - an adelylation (A) domain, an ayl-carrier protein (ACP) domain, and a thioesterase (TE) domain. The enzyme activates 3-(4-hydroxyphenyl)pyruvate by adenylation and catalyses the dimerization/cyclization of two such molecules to form atromentin. Atromentin is a precursor for assorted metabolites produced by the fungi, including pulvinic acids and 2,5-diarylcyclopentenones.

Orthologs
  atromentin synthase (atrA, greA, K28347)

History
  EC 6.4.1.10 created 2025

References
  Schneider P et al. Characterization of the atromentin biosynthesis genes and enzymes in the homobasidiomycete Tapinella panuoides. Fungal Genet Biol 45:1487-96 (2008) PMID:18805498
  Wackler B et al. Characterization of the Suillus grevillei quinone synthetase GreA supports a nonribosomal code for aromatic alpha-keto acids. Chembiochem 13:1798-804 (2012) PMID:22730234
  Braesel J et al. Three Redundant Synthetases Secure Redox-Active Pigment Production in the Basidiomycete Paxillus involutus. Chem Biol 22:1325-34 (2015) PMID:26496685
